Relations of Homo sapiens MIS18A in PhosphoSitePlus, through Pathway Commons

MIS18A has its phosphorylation controlled by AURKB [PMID 20068231, 21406692, 21983960, 22496350, 22617229, 23186163 and 3 more].